A biochemical reaction

[Equation]
Hexanoyl-CoA + FAD <=> trans-Hex-2-enoyl-CoA + FADH2

[Compounds]
* FAD (C00016, C27H33N9O15P2)
* FADH2 (C01352, C27H35N9O15P2)
* Hexanoyl-CoA (C05270, C27H46N7O17P3S)
* trans-Hex-2-enoyl-CoA (C05271, C27H44N7O17P3S)

[Substrate-product pairs]
* Hexanoyl-CoA / trans-Hex-2-enoyl-CoA (RC00052)
* FAD / FADH2 (RC00126)

[Pathways]
* Fatty acid degradation (map00071)
* Metabolic pathways (map01100)
* Fatty acid metabolism (map01212)

[Modules]
* beta-Oxidation (M00087)

Name of this reaction: hexanoyl-CoA:electron-transfer flavoprotein 2,3-oxidoreductase
KEGG reaction R04751

[Enzymes]
* acyl-CoA oxidase (EC 1.3.3.6)
* 1.3.99.3 Transferred to (EC 1.3.8.1)
* 1.3.99.13 Transferred to (EC 1.3.8.5)
* and (EC 1.3.8.7)
* 1.3.99.14 cyclohexanone dehydrogenase (EC 1.3.8.8)
* (EC 1.3.99.-)

[Orthologs]
* acyl-CoA oxidase (ACOX1_3, POX1, K00232): human ACOX1, ACOX3; budding yeast POX1; Arabidopsis ACX3, ACX6, ACX5, AT3G06690, ACX4, ACX1, ACX2
* butyryl-CoA dehydrogenase (ACADS, bcd, K00248): human ACADS
* acyl-CoA dehydrogenase (ACADM, acd, K00249): human ACADM; Arabidopsis IBR3
* long-chain-acyl-CoA dehydrogenase (ACADL, K00255): human ACADL
* acyl-CoA dehydrogenase (fadE, K06445): E. coli fadE
* short-chain 2-methylacyl-CoA dehydrogenase (ACADSB, K09478): human ACADSB

[Cross-references]
* RHEA: 31210

[References]
* Campbell JW and Cronan JE Jr. The enigmatic Escherichia coli fadE gene is yafH. J Bacteriol 184:3759-64 (2002) PMID:12057976
